LysR family transcriptional regulator, low CO2-responsive transcriptional regulator
KEGG ortholog K21703
Symbol: cbbR, cmpR, ndhR

[Functional classification]
* KEGG Orthology (KO) > Brite Hierarchies > Protein families: genetic information processing > Transcription factors
* Transcription factors > Prokaryotic type > Helix-turn-helix > LysR family

[Genes in model organisms]
* Synechocystis sp. PCC 6803: cmpR, rbcR

[Cross-references]
* COG: COG0583

[References]
* Dangel AW and Tabita FR. Protein-protein interactions between CbbR and RegA (PrrA), transcriptional regulators of the cbb operons of Rhodobacter sphaeroides. Mol Microbiol 71:717-29 (2009) doi:10.1111/j.1365-2958.2008.06558.x
* Gibson JL and Tabita FR. Nucleotide sequence and functional analysis of cbbR, a positive regulator of the Calvin cycle operons of Rhodobacter sphaeroides. J Bacteriol 175:5778-84 (1993) PMID:8376325
* Omata T et al. Involvement of a CbbR homolog in low CO2-induced activation of the bicarbonate transporter operon in cyanobacteria. J Bacteriol 183:1891-8 (2001) doi:10.1128/JB.183.6.1891-1898.2001
* Figge RM et al. Characterization and analysis of an NAD(P)H dehydrogenase transcriptional regulator critical for the survival of cyanobacteria facing inorganic carbon starvation and osmotic stress. Mol Microbiol 39:455-68 (2001) doi:10.1046/j.1365-2958.2001.02239.x
